Pathways activated by pathogen-associated molecular patterns (PAMPs) and damage-associated molecular patterns (DAMPs) during myocardial ischemia/reperfusion injury (MIRI)
Myocardial Ischemia/Reperfusion Injury: Molecular Insights, Forensic Perspectives, and Therapeutic Horizons. Maria Sofia Fede, et al. Cells. 2025 Oct;14(19). PMC12523495, F10

Schematic representation of pathways activated by pathogen-associated molecular patterns (PAMPs) and damage-associated molecular patterns (DAMPs) during myocardial ischemia/reperfusion injury (MIRI). Recognition of these signals triggers downstream responses, including pyroptosis, autophagy, and inflammasome activation, contributing to cardiomyocyte injury and inflammation
